Organism: Homo sapiens
EC: 1.5.8.3
Location: Mitochondrion matrix
General function: Involved in oxidoreductase activity
Domains: DAO (PF01266), GCV_T (PF01571), GCV_T_C (PF08669)

Reactions:
Sarcosine + Water + electron-transfer flavoprotein = Glycine + Formaldehyde + reduced electron-transfer flavoprotein (experimental data)
Sarcosine + Electron-transferring flavoprotein + Water = Glycine + Formaldehyde + Reduced electron-transferring flavoprotein (experimental data; R00611)

Associated metabolites:
Glycine; Sarcosine; FAD; Formaldehyde; Spermine; Spermidine; Norspermidine; N1-Acetylspermine; Putrescine; Flavin mononucleotide; Water

Pathways:
3-Phosphoglycerate dehydrogenase deficiency (SMP00721); Dihydropyrimidine Dehydrogenase Deficiency (DHPD) (SMP00179); Dimethylglycine Dehydrogenase Deficiency (SMP00484); Dimethylglycine Dehydrogenase Deficiency (SMP00242); Glycine, serine and threonine metabolism (map00260); Glycine, serine and threonine metabolism (map00260); Hyperglycinemia, non-ketotic (SMP00485); Non Ketotic Hyperglycinemia (SMP00223); sarcosine degradation; Sarcosine Oncometabolite Pathway (SMP02313); Sarcosinemia (SMP00244)

Gene Ontology:
Biological process: glycine catabolic process
Cellular component: mitochondrial matrix; mitochondrion
Component: cytoplasm; cell part; intracellular part
Function: catalytic activity; oxidoreductase activity; transferase activity, transferring one-carbon groups; methyltransferase activity; aminomethyltransferase activity; transferase activity
Molecular function: aminomethyltransferase activity; sarcosine dehydrogenase activity; flavin adenine dinucleotide binding
Process: glycine catabolic process; glycine metabolic process; serine family amino acid metabolic process; metabolic process; cellular amino acid metabolic process; cellular amino acid and derivative metabolic process; cellular metabolic process

References:
PMID 15489334, PMID 15164053, PMID 17693683, PMID 10444331, PMID 10686491

Protein: Sarcosine dehydrogenase, mitochondrial (gene SARDH, UniProt Q9UL12, HMDBP00793, locus 9q33-q34); also called BPR-2, SarDH